Calcium, an Emerging Intracellular Messenger for the Hippo Pathway Regulation
Calcium, an Emerging Intracellular Messenger for the Hippo Pathway Regulation. Yiju Wei, et al. Front Cell Dev Biol. 2021;9:694828. PMC8275986, F1

A proposed model for the role of CaAR in the Hippo pathway activation. CaAR constructs a F-actin scaffold at the cell cortex. On the one hand, the F-actin scaffold recruits and activates PKC beta II; on the other hand, the F-actin scaffold can recruit the AMOTL1-NEDD4L E3 ligase apparatus, which then activates Merlin. Both of these two signaling effectors then activate the core kinase cascade in the Hippo pathway.

Possible Homo sapiens genes, matched automatically to the figure's text: INF2, AMOTL1, MST1, NEDD4L, LATS1, LATS2
